Text mining of the figure suggests these Homo sapiens genes: CRP, AKT2, TNF, SYK, TBK1, IRF5, IL1B

Caption: FcγR-TLR cross-talk of CRP-opsonized bacteria versus IgG-opsonized bacteria. FcγR-TLR cross-talk upon CRP opsonization of bacteria only amplifies cytokine production by M1 but not M2 macrophages, while IgG-opsonization of bacteria induces strong amplification by different myeloid cell types. In addition, CRP amplifies cytokine production by signaling though an AKT2 dependent pathway that induces metabolic reprogramming that only increases gene translation. In contrast, IgG signals through an IRF5 dependent pathway that amplifies cytokine production at three levels, i.e., gene transcription, gene translation, and caspase-1 activation (amplifying IL-1β production). Abbreviations; CRP, C-reactive Protein; M1, “pro-inflammatory” macrophages; M2, “anti-inflammatory” macrophages; DCs, dendritic cells; LCs, Langerhans cells.
Paper: Physiological and Pathological Inflammation Induced by Antibodies and Pentraxins. Chiara Elisabeth Geyer, et al. Cells. 2021 May;10(5):1175. PMC8150799, F4
Pathway figure: Physiological and Pathological Inflammation Induced by Antibodies and Pentraxins
